Text mining of the figure suggests these Homo sapiens genes: ATR, AOX1, BRCA1

Caption: Modulation of ATR/Chk1 cell signaling pathway by AOX1 antioxidant formulation in BEAS-2B cells. ATR is activated by carcinogen-induced DNA damage and phosphorylates Chk1. The activation of ATR/Chk1 also initiates the DNA repair mechanism through p53/BRCA1/γ-H2AX signaling, which improves the HR repair mechanism. Abbreviations: AOX1: antioxidant formulation-1, ATM: Ataxia telangiectasia mutated, ATR: ATM-Rad3-related, Chk: checkpoint kinases, BRCA1: breast cancer gene 1, HR: homologous recombination, p53: tumor suppressor, ?: further studies are needed.
Paper: Vitamin-Containing Antioxidant Formulation Reduces Carcinogen-Induced DNA Damage through ATR/Chk1 Signaling in Bronchial Epithelial Cells In Vitro. J.P. Jose Merlin, et al. Biomedicines. 2021 Nov;9(11):1665. PMC8615515, F6
Pathway figure: Vitamin-Containing Antioxidant Formulation Reduces Carcinogen-Induced DNA Damage through ATR/Chk1 Signaling in Bronchial Epithelial Cells In Vitro
